Type: protein
Organism: Homo sapiens

Curated causal relations that act on it:
1. NEK9 (Serine/threonine-protein kinase Nek9) up-regulates the activity of [this protein] by phosphorylation at Ser206 (SETTAAHsLVGTPYY).
  Evidence (PMID 12840024; Homo sapiens, HEK-293 cell): Nercc1/nek9 activates the [this protein] and nek7 kinases. Nercc1 catalyzes the direct phosphorylation of prokaryotic recombinant [this protein] at ser206 in vitro concomitant with 20-25-fold activation of [this protein] activity.
2. CHEK1 (Serine/threonine-protein kinase Chk1) down-regulates the activity of [this protein] by phosphorylation.
  Evidence (PMID 18728393; in vitro): [this protein] is also directly phosphorylated by the checkpoint kinases Chk1 and Chk2 in vitro .
3. CHEK2 (Serine/threonine-protein kinase Chk2) down-regulates the activity of [this protein] by phosphorylation.
  Evidence (PMID 18728393; in vitro): [this protein] is also directly phosphorylated by the checkpoint kinases Chk1 and Chk2 in vitro .

Regulated entity: NEK6
Identifier: Q9HC98
Protein name: Serine/threonine-protein kinase Nek6